Text mining of the figure suggests these Homo sapiens genes: SF1

Caption: Proposed pathway of the reaction between DSF and ATM to give 5.
Paper: Inclusion Complexes of Gold(I)‐Dithiocarbamates with β‐Cyclodextrin: A Journey from Drug Repurposing towards Drug Discovery. Michael Morgen, et al. Chemistry. 2021 Aug 19;27(47):12156-12165. PMC8456977, S1
Pathway figure: Inclusion Complexes of Gold(I)‐Dithiocarbamates with B‐Cyclodextrin: A Journey from Drug Repurposing towards Drug Discovery
